Relations between molecules in a Homo sapiens pathway from INOH.
Pathway Commons derived these pairs by rule from the database's reactions. Any PMIDs belong to those reactions, and may not test the pair. Where INOH names a whole class, such as kinases, every member is listed, tested or not.

Found in complexes with one another: DHH, PTCH1.
Found in complexes with one another: IHH, PTCH1.
Found in complexes with one another: PTCH1, SHH.
Found in complexes with one another: DHH, PTCH2.
Found in complexes with one another: IHH, PTCH2.
Found in complexes with one another: PTCH2, SHH.

Genes (5): DHH, IHH, PTCH1, PTCH2, SHH

Pathway: Inactivation of Ptc by Hh ( Hedgehog signaling pathway )